Organism: Cupriavidus metallidurans (strain ATCC 43123 / DSM 2839 / NBRC 102507 / CH34) (Ralstonia metallidurans)

Member: Bifunctional protein FolD, gene folD (Rmet_1192), UniProt Q1LP48, EC 1.5.1.5, 3.5.4.9
  (6R)-5,10-methylene-5,6,7,8-tetrahydrofolate + NADP(+) = (6R)-5,10-methenyltetrahydrofolate + NADPH [RHEA:22812]
  (6R)-5,10-methenyltetrahydrofolate + H2O = (6R)-10-formyltetrahydrofolate + H(+) [RHEA:23700]
  Function: Catalyzes the oxidation of 5,10-methylenetetrahydrofolate to 5,10-methenyltetrahydrofolate and then the hydrolysis of 5,10-methenyltetrahydrofolate to 10-formyltetrahydrofolate.
  Evidence for the pathway: by sequence model

Pathway: tetrahydrofolate interconversion (one-carbon metabolism) in Cupriavidus metallidurans (strain ATCC 43123 / DSM 2839 / NBRC 102507 / CH34) (Ralstonia metallidurans).
